Organism: Neisseria meningitidis serogroup A / serotype 4A (strain DSM 15465 / Z2491)

Sub-pathway: CDP-diacylglycerol from sn-glycerol 3-phosphate
Step 2 of 3: 1-acyl-sn-glycerol-3-phosphate acyltransferase, gene plsC (NMA1504), UniProt Q9JU41, EC 2.3.1.51
  a 1-acyl-sn-glycero-3-phosphate + an acyl-CoA = a 1,2-diacyl-sn-glycero-3-phosphate + CoA [RHEA:19709]
  Location: Cell inner membrane; Peripheral membrane protein
  Function: Converts lysophosphatidic acid (LPA) into phosphatidic acid by incorporating acyl moiety at the 2 position.

Pathway: CDP-diacylglycerol biosynthesis (phospholipid metabolism) in Neisseria meningitidis serogroup A / serotype 4A (strain DSM 15465 / Z2491).
